Relations of Homo sapiens MIR1343 in Comparative Toxicogenomics Database, through Pathway Commons

MIR1343 is affected by paracetamol [PMID 28545106].